A compound

Properties:
  Formula: C6H6O4S
  Exact mass: 173.9987
  Mol weight: 174.18

Reactions:
  3'-Phosphoadenylyl sulfate + Phenol <=> Adenosine 3',5'-bisphosphate + this compound (R01242, EC 2.8.2.1)
  this compound + H2O <=> Phenol + Sulfate (R01243, EC 3.1.6.1)
  this compound + Phenol <=> Phenol + this compound (R02996, EC 2.8.2.22)

This compound is Aryl sulfate.
KEGG compound C00850
Also called: Phenol sulfate

Comment:
  Generic compound in reaction hierarchy

Cross-references:
  PubChem: 4107
  NIKKAJI: J32.910J
